MNXR108702: 11-deoxycorticosterone ketol-isomerase

Reaction: 20-hydroxy-3-oxopregn-4-en-21-al (MNXM4304) = 21-hydroxyprogesterone (MNXM730534)
Mass and charge balanced.
Compounds:
- 20-hydroxy-3-oxopregn-4-en-21-al (MNXM4304; chebi:15690), C21H30O3, charge 0, SMILES C[C@]12CC[C@H]3[C@@H](CCC4=CC(=O)CC[C@@]43C)[C@@H]1CC[C@@H]2C(O)C=O
- 21-hydroxyprogesterone (MNXM730534; chebi:16973), C21H30O3, charge 0, SMILES C[C@]12CC[C@H]3[C@@H](CCC4=CC(=O)CC[C@@]43C)[C@@H]1CC[C@@H]2C(=O)CO
EC numbers: 5.3.1.21 (corticosteroid side-chain-isomerase)

The same reaction in each source database:
- KEGG R04165 (11-deoxycorticosterone ketol-isomerase): 11-Deoxycorticosterone <=> 20-Hydroxy-3-oxopregn-4-en-21-al
- MetaCyc CORTICOSTEROID-SIDE-CHAIN-ISOMERASE-RXN: 11-deoxycorticosterone <=> 20-hydroxy-3-oxopregn-4-en-21-al
- Rhea 17861: 21-hydroxyprogesterone = 20-hydroxy-3-oxopregn-4-en-21-al
- ModelSEED rxn02907 (11-Deoxycorticosterone ketol-isomerase; 11-deoxycorticosterone aldose-ketose-isomerase; R04165; corticosteroid side-chain-isomerase): DOC = 20-Hydroxy-3-oxopregn-4-en-21-al
